β-galactosidase (Beta-galactosidase, lacZ, UniProt P00722)

Organism: Escherichia coli K-12
EC: 3.2.1.23
Copies in the complex: 4

Function
Involved in beta-galactosidase activity. Hydrolysis of terminal non-reducing beta-D- galactose residues in beta-D-galactosides.

Reactions catalysed
α-Lactose + Water => β-D-Galactose + β-D-Glucose
α-Lactose => Allolactose

Reactions it takes part in
β-galactosidase => β-galactosidase